Evidence of Active Pro-Fibrotic Response in Blood of Patients with Cirrhosis
Evidence of Active Pro-Fibrotic Response in Blood of Patients with Cirrhosis. Gloria Sanchez-Antolín, et al. PLoS One. 2015;10(8):e0137128. PMC4552880, Fig 2

Those genes differentially expressed between patients and controls are showed by a color scale.

Text mining of the figure suggests these Homo sapiens genes: BAMBI, SMAD1, C6, SMAD4, IFNG, RBX1, THBS1, SKP1, SMAD2, SMAD3, SP1, RHOA, FST, NODAL
